Benalaxyl-M: biotransformation pathway (enviPath, EAWAG-SOIL)

IR6141 in soil is degraded via oxidative and hydrolytic processes under aerobic conditions and most probably under anaerobic conditions too, based on the experimental data on benalaxyl. Compounds methyl-N-(2,6-xylyl)-N-malonyl alaninate (M7), methyl-N-(2,6-xylyl)-N-malonyl alanine (M3) and IR6141 acid (M9) are the major metabolites formed with maximums of ca 15% to 24%AR under aerobic laboratory conditions. No carbon dioxide was detected as a result of benalaxyl degradation whereas maximums of 7%AR were released from the metabolism of IR6141. From the degradation of M7 and M3 ca 25%AR were released as 14CO2 whereas from metabolism of M9 only 6%AR were identified as CO2. M3 was the major degradation product of M7 metabolism in soil indicating that M7 is a percursor of M3 formation. Also, M3 was the main metabolite formed from M9 degradation. Under laboratory relevant aerobic conditions DT50 (1st order) values ranged from 36 to 124 days with a mean value of ca 70 days. This mean half life is also obtained from the degradation data with benalaxyl (DT50 of 36 to 100 days). The half life values of M7, M3 and M9 ranged respectively, from 49 to 90 days; 66 to 118 days and 5 to 13 days. DT90 values were estimated to be in the range of 165 to 430 days for M7; 217 to 1100 days for M3 and 11 to 45 days for M9.